CIS3 (SGD:S000003694)
GO-CAM causal activity model. Organism: Saccharomyces cerevisiae S288C.

Annotated activities:
- CIS3 acts in fungal-type cell wall organization [mutant phenotype: PMID 10407261]
- CIS3 has structural constituent of cell wall [sequence similarity: PMID 10438739]
Other statements:
- CIS3 (located in cell periphery) [high throughput direct assay: PMID 26928762]
- CIS3 (located in cellular bud tip) [direct assay: PMID 10438739]
- CIS3 (located in endoplasmic reticulum) [high throughput direct assay: PMID 11914276]
- CIS3 (located in extracellular region) [direct assay: PMID 19129178]
- CIS3 (located in fungal-type cell wall) [direct assay: PMID 15781460]
- CIS3 (located in fungal-type vacuole) [high throughput direct assay: PMID 26928762]
- CIS3 (located in plasma membrane) [high throughput direct assay: PMID 11914276]